Organism: Rhodopseudomonas palustris (strain BisB5)

Sub-pathway: ADP-L-glycero-beta-D-manno-heptose from D-glycero-beta-D-manno-heptose 7-phosphate
Step 1 of 4: Bifunctional protein HldE, gene hldE (RPD_1615), UniProt Q13AN7, EC 2.7.1.167, 2.7.7.70
  D-glycero-beta-D-manno-heptose 7-phosphate + ATP = D-glycero-beta-D-manno-heptose 1,7-bisphosphate + ADP + H(+) [RHEA:27473]
  D-glycero-beta-D-manno-heptose 1-phosphate + ATP + H(+) = ADP-D-glycero-beta-D-manno-heptose + diphosphate [RHEA:27465]
  Function: Catalyzes the phosphorylation of D-glycero-D-manno-heptose 7-phosphate at the C-1 position to selectively form D-glycero-beta-D-manno-heptose-1,7-bisphosphate.
  Function: Catalyzes the ADP transfer from ATP to D-glycero-beta-D-manno-heptose 1-phosphate, yielding ADP-D-glycero-beta-D-manno-heptose.
  Evidence for the pathway: by sequence model
Step 3 of 4: Bifunctional protein HldE, gene hldE (RPD_1615), UniProt Q13AN7, EC 2.7.1.167, 2.7.7.70
  D-glycero-beta-D-manno-heptose 7-phosphate + ATP = D-glycero-beta-D-manno-heptose 1,7-bisphosphate + ADP + H(+) [RHEA:27473]
  D-glycero-beta-D-manno-heptose 1-phosphate + ATP + H(+) = ADP-D-glycero-beta-D-manno-heptose + diphosphate [RHEA:27465]
  Evidence for the pathway: by sequence model

Pathway: ADP-L-glycero-beta-D-manno-heptose biosynthesis (nucleotide-sugar biosynthesis) in Rhodopseudomonas palustris (strain BisB5).
